Reaction: H+ + NADPH + O2 + 17alpha-Hydroxyprogesterone <-> H2O + NADP+ + 11-Deoxycortisol (SABIO-RK)